# H-PGDS
Class: enzyme
Family: Prostaglandin synthases
Genes: human HPGDS; mouse Hpgds; rat Hpgds

Ligands:
1. HQL-79 (inhibitor, inhibition; pIC50 5.3-5.5; human; PMID 16547010)
2. TFC007 (inhibitor, inhibition; pIC50 7.1; human; PMID 21601002)